Pathway figure: P38 pathway, a major pleiotropic cascade that transduces stress and metastatic signals in endothelial cells
Paper: The p38 pathway, a major pleiotropic cascade that transduces stress and metastatic signals in endothelial cells. Isabelle Corre, et al. Oncotarget. 2017 Aug 15;8(33):55684-55714. PMC5589692, Figure 5
Automatic matches of the figure's words to Homo sapiens gene names (unchecked): MAPK12, ATM, DDR1, MAPKAPK2, NPM1, MAPK11, MAPK14, ACTB, DDR2, ACTG1, ACTC1, ACTA1, MAPK13, ACTG2, ACTA2

Caption: In unstimulated quiescent endothelial cells, p38/p-T199NPM/PP2a form a complex that is quickly dissociated in response to oxidative stress (ROS). This dissociation happens concomitantly with activated PP2a-mediated dephosphorylation of NPM at T199. Following dissociation of the complex, p38 phosphorylated in response to ROS exposure activates its downstream effectors notably HSP27 leading to actin reorganization in conjunction with the activation of the ERK/DAPK1/Tropomyosin 1α chain axis (see text). Moreover, a pool of NPM unphosphorylated at T199 translocates to the nucleus where it is associated with an impaired DDR due to impaired detection of DNA damage, as reflected by the inhibition of DNA-PK and ATM/ChK2. This may lead to genomic instability, apoptosis, senescence and thereby endothelial dysfunction. (Adapted from 56).
